polysialic-acid O-acetyltransferase
KEGG ortholog K22247
Symbol: neuO
EC: 2.3.1.136

Functional classification
  KEGG Orthology (KO) > Not Included in Pathway or Brite > Unclassified: metabolism > Enzymes with EC numbers
  Enzymes > 2. Transferases > 2.3  Acyltransferases > 2.3.1  Transferring groups other than aminoacyl groups > 2.3.1.136  polysialic-acid O-acetyltransferase

Cross-references
  COG: COG0110
  GO: 0050208

References
  Bergfeld AK et al. Biochemical characterization of the polysialic acid-specific O-acetyltransferase NeuO of Escherichia coli K1. J Biol Chem 282:22217-27 (2007) doi:10.1074/jbc.M703044200
